Oliveira2022 - GSM Model of the Xylella fastidiosa’s_iMS508 (BioModels MODEL2205020002): Vitamin B6 metabolism
Organism: Xylella fastidiosa
11 reactions and 6 genes.

1. Pyridoxamine+H2O+Oxygen=>Pyridoxal+Ammonia+Hydrogenperoxide (R01710__cytop), EC 1.4.3.5
   Oxygen + Pyridoxamine + H2O → Ammonia + Pyridoxal + Hydrogen peroxide  (cytoplasmic)
   Genes: B9J09_RS08045
   KEGG R01710

2. O-Phospho-4-hydroxy-L-threonine+H2O=>4-Hydroxy-L-threonine+Orthophosphate (R05086__cytop), EC 4.2.3.1
   H2O + O-Phospho-4-hydroxy-L-threonine → 4-Hydroxy-L-threonine + Orthophosphate  (cytoplasmic)
   Genes: B9J09_RS03805
   KEGG R05086

3. D-Erythrose4-phosphate+NAD++H2O<=>4-Phospho-D-erythronate+NADH+H+ (R01825__cytop), EC 1.2.1.72
   D-Erythrose 4-phosphate + NAD+ + H2O ⇌ NADH + H+ + 4-Phospho-D-erythronate  (cytoplasmic)
   Genes: B9J09_RS01990
   KEGG R01825

4. 4-Phospho-D-erythronate+NAD+<=>2-Oxo-3-hydroxy-4-phosphobutanoate+NADH+H+ (R04210__cytop), EC 1.1.1.290
   NAD+ + 4-Phospho-D-erythronate ⇌ NADH + 2-Oxo-3-hydroxy-4-phosphobutanoate + H+  (cytoplasmic)
   KEGG R04210

5. O-Phospho-4-hydroxy-L-threonine+2-Oxoglutarate<=>2-Oxo-3-hydroxy-4-phosphobutanoate+L-Glutamate (R05085__cytop), EC 2.6.1.52
   O-Phospho-4-hydroxy-L-threonine + 2-Oxoglutarate ⇌ L-Glutamate + 2-Oxo-3-hydroxy-4-phosphobutanoate  (cytoplasmic)
   Genes: B9J09_RS03375
   KEGG R05085

6. Pyridoxaminephosphate+H2O+Oxygen=>Pyridoxalphosphate+Ammonia+Hydrogenperoxide (R00277__cytop), EC 1.4.3.5
   Pyridoxamine phosphate + Oxygen + H2O → Ammonia + Hydrogen peroxide + Pyridoxal phosphate  (cytoplasmic)
   Genes: B9J09_RS08045
   KEGG R00277

7. O-Phospho-4-hydroxy-L-threonine+NAD+<=>2-Amino-3-oxo-4-phosphonooxybutyrate+NADH+H+ (R05681__cytop), EC 1.1.1.262
   NAD+ + O-Phospho-4-hydroxy-L-threonine ⇌ 2-Amino-3-oxo-4-phosphonooxybutyrate + NADH + H+  (cytoplasmic)
   Genes: B9J09_RS10300
   KEGG R05681

8. 2-Amino-3-oxo-4-phosphonooxybutyrate=>3-Amino-2-oxopropylphosphate+CO2 (R07406__cytop), EC 1.1.1.262
   2-Amino-3-oxo-4-phosphonooxybutyrate → CO2 + 3-Amino-2-oxopropyl phosphate  (cytoplasmic)
   Genes: B9J09_RS10300
   KEGG R07406

9. 3-Amino-2-oxopropylphosphate+1-Deoxy-D-xylulose5-phosphate=>Pyridoxinephosphate+Orthophosphate+2H2O (R05838__cytop), EC 2.6.99.2
   1-Deoxy-D-xylulose 5-phosphate + 3-Amino-2-oxopropyl phosphate → Pyridoxine phosphate + Orthophosphate + 2 H2O  (cytoplasmic)
   Genes: pdxJ
   KEGG R05838

10. Pyridoxinephosphate+Oxygen=>Hydrogenperoxide+Pyridoxalphosphate (R00278__cytop), EC 1.4.3.5
   Oxygen + Pyridoxine phosphate → Hydrogen peroxide + Pyridoxal phosphate  (cytoplasmic)
   Genes: B9J09_RS08045
   KEGG R00278

11. Pyridoxine+Oxygen=>Pyridoxal+Hydrogenperoxide (R01711__cytop), EC 1.4.3.5, 1.1.3.12
   Pyridoxine + Oxygen → Pyridoxal + Hydrogen peroxide  (cytoplasmic)
   Genes: B9J09_RS08045
   KEGG R01711

Genes: B9J09_RS08045, B9J09_RS10300, pdxJ, B9J09_RS03805, B9J09_RS01990, B9J09_RS03375